PA0268 regulon
Pseudomonas mendocina ymp, RegPrecise 3

Regulator family: GntR/MocR
Regulator locus tag: Pmen_1085
Regulog: PA0268 - Pseudomonadaceae
Regulator type: Transcription factor
Size: 2 genes in 1 operons
Method: comparative genomics reconstruction; positions are relative to the first gene's start codon

Regulated operons:
- PF02627-PF00892. Site: ATTGGCCTC-(15)-ATTGGCTAT-(5)-CAGTCCGTA at -106 (score 11.8). Genes: PF02627 (Pmen_1084): 4-carboxymuconolactone decarboxylase domain/alkylhydroperoxidase AhpD family core domain protein; PF00892 (Pmen_1083): Permease of the drug/metabolite transporter (DMT) superfamily.
